Reaction: 4-dimethylallyl-(6aS,11aS)-3,6a,9-trihydroxypterocarpan,[reduced NADPH---hemoprotein reductase]:oxygen oxidoreductase (cyclizing)
KEGG reaction R07197

## Equation
4-Glyceollidin + [Reduced NADPH---hemoprotein reductase] + Oxygen <=> (-)-Glyceollin I + [Oxidized NADPH---hemoprotein reductase] + 2 H2O

## Compounds
  H2O (C00001, H2O)
  Oxygen (C00007, O2)
  (-)-Glyceollin I (C01701, C20H18O5)
  [Reduced NADPH---hemoprotein reductase] (C03024)
  [Oxidized NADPH---hemoprotein reductase] (C03161)
  4-Glyceollidin (C15510, C20H20O5)

## Substrate-product pairs
  (-)-Glyceollin I / 4-Glyceollidin (RC01884)

## Pathways
  Isoflavonoid biosynthesis (map00943)
  Biosynthesis of secondary metabolites (map01110)

## Enzymes
  glyceollin synthase (EC 1.14.14.135)

## Cross-references
  RHEA: 22847
